POM121 (Homo sapiens): relations recorded in Comparative Toxicogenomics Database
Gene-to-gene relations here were derived automatically, often by joining two papers through a shared chemical. They need not mean that one gene acts on the other.

POM121 has its expression controlled by INS [PMID 28628672].
POM121 has its state changed by OGA.
POM121 is affected by 17beta-estradiol [PMID 23019147]; 3-isobutyl-1-methyl-7H-xanthine [PMID 28628672]; 4,4'-sulfonyldiphenol [PMID 28628672]; Arsenic [PMID 25304211]; CGP 52608 [PMID 28238834]; FR900359 [PMID 37730182]; Resveratrol [PMID 23557933]; atrazine [PMID 22378314]; bisphenol A [PMID 28628672, 33376534]; bisphenol F [PMID 28628672]; cadmium atom [PMID 35301059]; cadmium dichloride [PMID 26472689]; caffeine [PMID 35688186]; cisplatin [PMID 27594783]; coumarin [PMID 35688186]; dexamethasone [PMID 28628672]; dicrotophos [PMID 28302478]; doxorubicin [PMID 29803840]; enzyme inhibitor [PMID 23301498]; indometacin [PMID 28628672]; quercetin [PMID 35688186]; valproic acid [PMID 29154799].
POM121 is in a complex with RORA.